Diphenylpyraline (INN)
KEGG drug D07862

Properties
Formula: C19H23NO
Exact mass: 281.1780
Mol weight: 281.39

Efficacy
Antiallergic, H1 receptor antagonist

Targets
HRH1

Pathways of the targets
Neuroactive ligand-receptor interaction (hsa04080)
Inflammatory mediator regulation of TRP channels (hsa04750)

Class
Anti-allergic agent
DG01557  Histamine receptor antagonist
DG01482  Histamine receptor H1 antagonist
Respiratory system agent
DG01616  Xanthine derivative

Classification
Anatomical Therapeutic Chemical (ATC) classification > R RESPIRATORY SYSTEM > R06 ANTIHISTAMINES FOR SYSTEMIC USE > R06A ANTIHISTAMINES FOR SYSTEMIC USE > R06AA Aminoalkyl ethers > R06AA07 Diphenylpyraline
Risk category of Japanese OTC drugs > Second-class OTC drugs > Inorganic and organic chemicals > Diphenylpyraline
Risk category of Japanese OTC drugs > Third-class OTC drugs > Inorganic and organic chemicals > Diphenylpyraline
Drug groups > Anti-allergic agent > DG01557  Histamine receptor antagonist > DG01482  Histamine receptor H1 antagonist > DG01094  Diphenylpyraline
Drug groups > Respiratory system agent > DG01616  Xanthine derivative > DG01094  Diphenylpyraline
Target-based classification of drugs > G Protein-coupled receptors > Rhodopsin family > Histamine > HRH1

Comment
ATC code: R06AA07
Chemical structure group: DG01094

Cross-references
CAS: 147-20-6
PubChem: 96024558
ChEBI: 59788
LigandBox: D07862
NIKKAJI: J5.838F
